FLT1: pathway-derived functional interactions
Reactome functional interaction network. Organism: Homo sapiens.

- FLT1 acts on [activation] PIK3CA, PIK3R1, PLCG1, RASA1.
- FLT1 is acted on by [expression control] ATF1, CREB1, EGR1, EPAS1, ETS1, ETS2, HIF1A, KCNH2.
- FLT1 is functionally linked, without direction, to [same complex, shared input] CBL, CD2AP, GPC1, KDR, NCK1, NRP1, NRP2, PGF, PTPN11, VEGFA, VEGFB.
- FLT1 is functionally linked, without direction, to [same reaction] GNAI1, GNAI2, GNAI3, GNAO1, GNAZ, S1PR3.
- FLT1 is functionally linked, without direction, to [shared input] SHC2.